2,2-Bis(4-hydroxyphenyl)-1-propanol (cpd09482) in ModelSEED biochemistry

formula C15H16O3, charge 0, mass 244.0; SMILES CC(CO)(c1ccc(O)cc1)c1ccc(O)cc1; InChIKey HHOUSCIEKLBSGQ-UHFFFAOYSA-N

Synonyms: 4,4'-(1-hydroxypropane-2,2-diyl)diphenol

KEGG C13631; ChEBI 33613

Formed in:
- NADH + O2 + H+ + Bisphenol A => H2O + NAD + 2,2-Bis(4-hydroxyphenyl)-1-propanol (rxn04693, EC 1.14.13.-)
Consumed in:
- O2 + 2,2-Bis(4-hydroxyphenyl)-1-propanol => H2O + H+ + 2,2-Bis(4-hydroxyphenyl)-propanoic acid (rxn04696)
- NADH + O2 + H+ + 2,2-Bis(4-hydroxyphenyl)-1-propanol => H2O + NAD + 2,3-Bis(4-hydroxyphenyl)-1,2-propanediol (rxn04697, EC 1.14.-.-)
- 2,2-Bis(4-hydroxyphenyl)-1-propanol => 2,2-Bis(4-hydroxyphenyl)-propanoic acid (rxn39778)